Protoporphyrin-IX biosynthesis in Escherichia coli (strain 55989 / EAEC)

Class: Porphyrin-containing compound metabolism

Sub-pathway: 5-aminolevulinate from L-glutamyl-tRNA(Glu)
Step 1 of 2: Glutamyl-tRNA reductase, gene hemA (EC55989_1306), UniProt B7LGX1, EC 1.2.1.70
  (S)-4-amino-5-oxopentanoate + tRNA(Glu) + NADP(+) = L-glutamyl-tRNA(Glu) + NADPH + H(+) [RHEA:12344]
  Evidence for the pathway: by sequence model
Step 2 of 2: Glutamate-1-semialdehyde 2,1-aminomutase, gene hemL (EC55989_0148), UniProt B7LGL6, EC 5.4.3.8
  (S)-4-amino-5-oxopentanoate = 5-aminolevulinate [RHEA:14265]
  Cofactors: pyridoxal 5'-phosphate
  Location: Cytoplasm
  Evidence for the pathway: by sequence model

Sub-pathway: coproporphyrinogen-III from 5-aminolevulinate
Step 2 of 4: Porphobilinogen deaminase, gene hemC (EC55989_4275), UniProt B7L959, EC 2.5.1.61
  4 porphobilinogen + H2O = hydroxymethylbilane + 4 NH4(+) [RHEA:13185]
  Cofactors: dipyrromethane
  Evidence for the pathway: by sequence model
Step 4 of 4: Uroporphyrinogen decarboxylase, gene hemE (EC55989_4482), UniProt B7LA91, EC 4.1.1.37
  uroporphyrinogen III + 4 H(+) = coproporphyrinogen III + 4 CO2 [RHEA:19865]
  Location: Cytoplasm
  Function: Catalyzes the decarboxylation of four acetate groups of uroporphyrinogen-III to yield coproporphyrinogen-III.
  Evidence for the pathway: by sequence model

Sub-pathway: protoporphyrinogen-IX from coproporphyrinogen-III (O2 route)
Step 1 of 1: Oxygen-dependent coproporphyrinogen-III oxidase, gene hemF (EC55989_2725), UniProt B7LCI0, EC 1.3.3.3
  coproporphyrinogen III + O2 + 2 H(+) = protoporphyrinogen IX + 2 CO2 + 2 H2O [RHEA:18257]
  Cofactors: Mn(2+)
  Location: Cytoplasm
  Evidence for the pathway: by sequence model
